Schematic description of resveratrol-mediated suppression of inflammation in IL-1Beta-induced SW1353 cells
Resveratrol Exerts Anti-Osteoarthritic Effect by Inhibiting TLR4/NF-κB Signaling Pathway via the TLR4/Akt/FoxO1 Axis in IL-1β-Stimulated SW1353 Cells. Xiaolei Xu, et al. Drug Des Devel Ther. 2020;14:2079-2090. PMC7274521, Figure 6

Schematic description of resveratrol-mediated suppression of inflammation in IL-1β-induced SW1353 cells. IL-1β-upregulated TLR4 expression results in the activation of the TLR4/NF-кB signaling via MyD88-dependent and -independent pathways, which causes translocation of NF-кB into the nucleus resulting in the production of pro-inflammatory cytokines such as IL-6, MMP13, TNFα, etc. The activation of TLR4 by IL-1β can induce PI3K/Akt phosphorylation, which increases the phosphorylation of FoxO1 and inactivates it. Inactivated FoxO1 reduces the expression of TLR4, establishing a self-limiting mechanism of inflammation. Resveratrol treatment can upregulate PI3K/Akt phosphorylation and inactivate FoxO1, that is resveratrol highlights the self-limiting mechanism by promoting PI3K/Akt activation, thereby down-regulating TLR4/NF-кB pathway and inflammation. ➞, lead to/activate; ⊣, inhibit.

Automatic matches of the figure's words to Homo sapiens gene names (unchecked): IL16, TLR4, MYD88, PIK3CA, PIK3CG, PIK3R3, PIK3R4, PIK3CB, PIK3CD, PIK3R5, PIK3R6, AKT2, AKT3, AKT1, FOXO1, NFKB1, NFKB2, REL, RELA, RELB, MMP13, TNF, IL6
